C1c-C4a:C5a-*:C8y+O1a-C8y+O4a
KEGG reaction class RC02327 (atom-type changes at the reaction centre, the different atoms and the matched atoms)

Substrate-product pairs:
Benzaldehyde / Benzoin

Reactions:
Benzoin <=> 2 Benzaldehyde (R00027)
